Reaction: GTP + alpha-D-Mannose 1-phosphate <-> Diphosphate + GDP-alpha-D-mannose (SABIO-RK)

Salmonella enterica: mannose-1-phosphate guanylyltransferase (EC 2.7.7.13).
  alpha-D-Mannose 1-phosphate + GTP => Diphosphate + GDP-alpha-D-mannose; rate law Allosteric feedback inhibition; recombinant; pH 7.4, 30 °C; concentration(alpha-D-Mannose 1-phosphate) 8e-05 M, Km(GTP) 0.0002 M, Ki(GTP) 0.0109 M, Vmax 4e-05 mol s^-1 g^-1, concentration(GTP) 0 to 0.01 M
  alpha-D-Mannose 1-phosphate + GTP => Diphosphate + GDP-alpha-D-mannose; rate law Allosteric feedback inhibition; recombinant; pH 7.4, 30 °C; concentration(alpha-D-Mannose 1-phosphate) 0 to 0.0006 M, Km(alpha-D-Mannose 1-phosphate) 1e-05 M, Vmax 3e-05 mol s^-1 g^-1, Ki(alpha-D-Mannose 1-phosphate) 0.0007 M, concentration(GTP) 0.002 M
  alpha-D-Mannose 1-phosphate + GTP => Diphosphate + GDP-alpha-D-mannose; rate law Competitive inhibition; recombinant; pH 7.4, 30 °C; concentration(GDP-alpha-D-mannose) 5e-05 to 0.0001 M, concentration(GTP) 0.0004 to 0.01 M, Ki(GDP-alpha-D-mannose) 1.47e-05 M, concentration(alpha-D-Mannose 1-phosphate) 8e-05 M
  alpha-D-Mannose 1-phosphate + GTP => GDP-alpha-D-mannose + Diphosphate; rate law Uncompetitive inhibition; recombinant; pH 7.4, 30 °C; Ki(GDP-alpha-D-mannose) 0.000115 M, concentration(alpha-D-Mannose 1-phosphate) 2e-05 to 0.0002 M, concentration(GTP) 0.002 M, concentration(GDP-alpha-D-mannose) 5e-05 to 0.0001 M